DHRS1 (dehydrogenase/reductase (SDR family) member 1)
Signalling relations curated in SPIKE. Organism: Homo sapiens.

- Interacts with: MDFI (IP) [PMID 16189514, 16713569]; PLSCR1 (IP) [PMID 16189514, 16713569]